# Trimetrexate
KEGG drug group DG01013

Class
  Antineoplastic
  DG02018  Antimetabolite
  DG01978  Folic acid analog
  DG01930  Dihydrofolate reductase inhibitor

Members
  D06238  Trimetrexate (USAN/INN)
  D06239  Trimetrexate glucuronate (USAN)

Comment
  ATC code: P01AX07
